Reaction: arsenate (MNXM1137656) + 2 Reduced azurin (MNXM734754) = 2 Oxidized azurin (MNXM731170) + arsenite (MNXM739272) + H2O (WATER)
Not balanced or not checked.
Compounds:
- arsenate (MNXM1137656; chebi:48597), HAsO4, charge -2, SMILES [H]O[As](=O)([O-])[O-]
- Reduced azurin (MNXM734754; seedM:cpd12712)
- Oxidized azurin (MNXM731170; seedM:cpd12711)
- arsenite (MNXM739272; chebi:29242), H2AsO3, charge -1, SMILES [H]O[As]([O-])O[H]
- H2O (WATER; mnx:WATER), H2O, charge 0, SMILES [H]O[H]

The same reaction in each source database:
- ModelSEED: H2O + Arsenite + 2 Oxidized azurin = 3 H+ + Arsenate + 2 Reduced azurin

Names: arsenite:azurin oxidoreductase; R05751; arsenate reductase (azurin)
EC numbers: 1.20.9.1 (arsenate reductase (azurin))
Source identifiers: ModelSEED rxn14036
MetaNetX MNXR149311
